MNXR184698: reaction in the MetaNetX namespace

Reaction: diphosphate (MNXM11) + AMP (MNXM728294) + Acinetoferrin (MNXM818909) = ATP (MNXM3) + N1-citryl-N3-oct-2-enoyl-N3-hydroxy-1,3-diaminopropane (MNXM818910) + N3-oct-2-enoyl-N3-hydroxy-1,3-diaminopropane (MNXM818911)
Mass and charge balanced.
Compounds:
- diphosphate (MNXM11; chebi:33019), HO7P2, charge -3, SMILES [H]OP(=O)([O-])OP(=O)([O-])[O-]
- AMP (MNXM728294; chebi:456215), C10H12N5O7P, charge -2, SMILES NC1=NC=NC2=C1N=CN2[C@@H]1O[C@H](COP(=O)([O-])[O-])[C@@H](O)[C@H]1O
- Acinetoferrin (MNXM818909; chebi:212669), C28H48N4O9, charge 0, SMILES CCCCC/C=C/C(=O)N(O)CCCNC(=O)CC(O)(CC(=O)NCCCN(O)C(=O)/C=C/CCCCC)C(=O)O
- ATP (MNXM3; chebi:30616), C10H12N5O13P3, charge -4, SMILES NC1=NC=NC2=C1N=CN2[C@@H]1O[C@H](COP(=O)([O-])OP(=O)([O-])OP(=O)([O-])[O-])[C@@H](O)[C@H]1O
- N1-citryl-N3-oct-2-enoyl-N3-hydroxy-1,3-diaminopropane (MNXM818910; metacycM:CPD-21026), C17H26N2O8, charge -2, SMILES CCCCC/C=C/C(=O)N(O)CCCNC(=O)CC(O)(CC(=O)[O-])C(=O)[O-]
- N3-oct-2-enoyl-N3-hydroxy-1,3-diaminopropane (MNXM818911; metacycM:CPD-21027), C11H23N2O2, charge 1, SMILES CCCCC/C=C/C(=O)N(O)CCC[NH3+]
EC numbers: 6.3.2

The same reaction in each source database:
- MetaCyc RXN-19517: N3-oct-2-enoyl-N3-hydroxy-1,3-diaminopropane + N1-citryl-N3-oct-2-enoyl-N3-hydroxy-1,3-diaminopropane + ATP => acinetoferrin + AMP + diphosphate + H+
- ModelSEED rxn42600: ATP + N1-citryl-N3-oct-2-enoyl-N3-hydroxy-1,3-diaminopropane + N3-oct-2-enoyl-N3-hydroxy-1,3-diaminopropane = PPi + AMP + 2 H+ + acinetoferrin
